Caption: Phosphatidylinositol (PI) signaling pathway showing co-expressed genes, proteins and metabolites in drought-tolerant (DT) and drought-sensitive (DS) chickpea genotypes under control (C) and drought (D) conditions. Co-expressed genes, proteins and metabolites are shown by orange, green and blue colored boxes, respectively. The up-regulated genes, proteins and metabolites are marked (*). PP-IPs- Diphosphoinositol phosphates; PI- Phosphatidylinositol; PIP, Phosphatidylinositol phosphate; IP, Inositol phosphate. Down-regulated genes, proteins and metabolites were not reported in this pathway.
Paper: Unravelling the molecular mechanism underlying drought stress response in chickpea via integrated multi-omics analysis. Vikram Singh, et al. Front Plant Sci. 2023;14:1156606. PMC10242046, F5
Pathway figure: Unravelling the molecular mechanism underlying drought stress response in chickpea via integrated multi-omics analysis
